Schematic representation of hepatic methionine metabolism
Fatty liver and fibrosis in glycine N-methyltransferase knockout mice is prevented by nicotinamide. Marta Varela-Rey, et al. Hepatology. ;52(1):105-114. PMC2921576, F1

Schematic representation of hepatic methionine metabolism. The first steps in hepatic methionine (Met) metabolism are conversion to S-adenosylmethionine (SAMe), through a reaction catalyzed by methionine adenosyltransferase (MAT), and transfer of the methyl group of SAMe to numerous methyl acceptors with formation of S-adenosylhomocysteine (SAH). Although there are a large number of SAMe-dependent methyltransferases, the reaction that quantitatively contributes most to the transmethylation flux is the methylation of glycine by glycine N-methyltransferase (GNMT, a reaction activated by SAMe) to form N-methyl-glycine (Me-Gly) (,). Accordingly, the liver of GNMT-KO mice shows a marked increase in the concentration of SAMe and aberrant methylation reactions of DNA and proteins (). Nicotinamide (NAM) administration may be used to reduce the elevated levels of hepatic SAMe in GNMT-KO mice. NAM is methylated to form N-methyl-NAM (Me-NAM) by the enzyme NAM N-methyltransferase (NNMT). SAH is subsequently hydrolyzed to homocysteine (Hcy) by SAH hydrolase (SAHH), which is an important metabolic hub. Hcy can be remethylated to regenerate Met, via either methionine synthase (MS, a pathway inhibited by SAMe) and betaine homocysteine methyltransferase (BHMT), or used for the synthesis of cysteine and α-ketobutyrate as result of its transsulfuration. The transsulfuration pathway involves two enzymes: cystathionine β–synthase (CBS, which is activated by SAMe) and cystathionine γ-lyase (CGL). Cysteine is then utilized for the synthesis of glutathione (GSH), while α-ketobutyrate penetrates the mitochondria where is further metabolized. This coordinated modulation by SAMe of the flux of Hcy through the remethylation and transsulfuration pathways maximizes the production of cysteine, and consequently of GSH, after a methionine load minimizing the regeneration of this amino acid.

Text mining of the figure suggests these Homo sapiens genes: GNMT, NNMT, CBS, BHMT, HLA-DRB1
